Pathway figure: Spermatogenesis ROS endocrine gene transcriptional regulation
Paper: Roles of Reactive Oxygen Species in the Spermatogenesis Regulation. Giulia Guerriero, et al. Front Endocrinol (Lausanne). 2014;5:56. PMC4001055, F2

Caption: Spermatogenesis ROS endocrine gene transcriptional regulation. FSH acts through its receptors in Sertoli cells (FSHR) to regulate the spermatogenesis and LH stimulates androgen production by Leydig cells after binding to LHR. However, steroid hormones, i.e., androgen and estrogen, and other agents that bind or prevent binding to steroid hormone receptors, which are present in Sertoli cells, germ cells, and Leydig cells also regulate testicular function as several growth factors, e.g., insulin like growth factor-1 (IGF-1) and epidermal growth factor (EGF), acting via their receptors possibly modulate AR and ERalpha and beta-mediated pathways. The pathway, mediated by adenosine monophosphate (cAMP), appears to be the primary intracellular signaling pathway in all testicular cells and stimulates the cAMP-dependent protein kinase (PKA). Thus, testicular function is disrupted by interactions between ROS and lipids, proteins, DNA, and several signaling pathways, some acting locally, e.g., AR and ER-mediated pathways, and others indirectly by modulating hypothalamus–pituitary function. Hormonal activation of transcriptional gene activity results in changes in cell differentiation and function. PMC, peritubular myoid cell; CRE, cAMP responsive elements; ARE, androgen-responsive elements; ERE, estrogen-responsive elements [modified from Ref. ()].
